MNXR198179: R04877

Reaction: ergothioneine (thione form) (MNXM1092957) = trimethylamine (MNXM1094294) + Thiourocanic acid (MNXM1371107)
Mass and charge balanced.
Compounds:
- ergothioneine (thione form) (MNXM1092957; chebi:82707), C9H15N3O2S, charge 0, SMILES C[N+](C)(C)[C@@H](CC1=CNC(=S)N1)C(=O)[O-]
- trimethylamine (MNXM1094294; chebi:58389), C3H10N, charge 1, SMILES C[NH+](C)C
- Thiourocanic acid (MNXM1371107; seedM:cpd03302), C6H5N2O2S, charge -1, SMILES O=C([O-])/C=C/C1=NC(=S)NC1

The same reaction in each source database:
- ModelSEED rxn03331 (R04877): Ergothioneine = H+ + (CH3)3N + Thiourocanic acid
